Activation of the RAS/ERK and phosphoinositide cell signaling pathways following the binding of cell survival signals to receptor tyrosine kinases (RTK)
Modulation of Ras/ERK and Phosphoinositide Signaling by Long-Chain n-3 PUFA in Breast Cancer and Their Potential Complementary Role in Combination with Targeted Drugs. Simona Serini, et al. Nutrients. 2017 Mar;9(3):185. PMC5372848, F1

Activation of the RAS/ERK and phosphoinositide cell signaling pathways following the binding of cell survival signals to receptor tyrosine kinases (RTK). The two pathways are triggered by the activation of RTK in the cell membrane. After the binding of RTK by cell survival signals, the RTK intracellular domain is phosphorylated and (A) through several steps it allows the binding and activation of RAS. Consequently, RAF, the first MAPK in this pathway, is recruited and activated and, in turn, it phosphorylates and activates MEK1/2, which finally activates ERK1/2 by the dual phosphorylation on tyrosine and threonine. In turn, ERK activates a variety of substrates placed downwards that ultimately induce cell proliferation and survival; (B) PI3K is associated with the intracellular domain of RTK and activated to catalyze the PIP2 phosphorylation into PIP3 that recruits AKT. In this form, AKT can be activated by the dual phosphorylation carried out respectively by PDK1 and mTORC2. Activated AKT regulates the activities of downstream targets that ultimately lead to the induction of cell proliferation and survival. PTEN may regulate this pathway by dephosphorylating PIP3. See the text for more details regarding the components and reactions of the two signaling pathways.

Candidate Homo sapiens genes, from OCR of the figure and alias matching: PTEN, PDK1, TSC2, TSC1
Candidate Mus musculus genes, from OCR of the figure and alias matching: ras, Pten, Pdk1, Tsc2, Tsc1
